MNXR102783: Phosphatidylinositol 4-phosphate 5-kinase (C18:2,C16:0)

Reaction: 1-Phosphatidyl-1D-myo-inositol 4-phosphate (homo sapiens, C18:2, C16:0) + ATP = Phosphatidylinositol 4,5-bisphosphate (homo sapiens, C18:2, C16:0) + ADP
Not balanced or not checked.

The same reaction in each source database:
- BiGG PI4P5K_18_2_16_0 (Phosphatidylinositol 4-phosphate 5-kinase (C18:2,C16:0)): ADP C10H12N5O10P2 + H+ + Phosphatidylinositol 4,5-bisphosphate (homo sapiens, C18:2, C16:0) = ATP C10H12N5O13P3 + 1-Phosphatidyl-1D-myo-inositol 4-phosphate (homo sapiens, C18:2, C16:0)
